Functional roles, each with the reactions it catalyses.

Homoserine kinase (EC 2.7.1.39)
  ATP + L-Homoserine <=> ADP + H+ + O-Phospho-L-homoserine (rxn01300)

Name of this SEED subsystem: CBSS-269482.1.peg.1294
Class: Clustering-based subsystems > Probably organic hydroperoxide resistance related hypothetical protein